lactose/L-arabinose transport system ATP-binding protein
KEGG ortholog K10191
Symbol: lacK

Pathways
ABC transporters (map02010)

Functional classification
KEGG Orthology (KO) > Brite Hierarchies > Protein families: signaling and cellular processes > Transporters
Transporters > ABC transporters, prokaryotic type > Saccharide, polyol, and lipid transporters > Lactose/L-arabinose transporter

Cross-references
COG: COG3839
TC: 3.A.1.1.4

References
Schneider E. ABC transporters catalyzing carbohydrate uptake. Res Microbiol 152:303-10 (2001) doi:10.1016/S0923-2508(01)01201-3
Greenwood JA et al. Binding-protein-dependent lactose transport in Agrobacterium radiobacter. J Bacteriol 172:1703-10 (1990) PMID:2318800
